Organism: Saccharomyces cerevisiae S288C
EC: 4.1.99.12

## Function
Catalyzes the conversion of D-ribulose 5-phosphate to formate and 3,4-dihydroxy-2-butanone 4-phosphate.

## Reactions catalysed
D-Ribulose 5-phosphate => Formic acid + 1-Deoxy-L-glycero-tetrulose 4-phosphate
TGF-beta receptor type-1 + Vinculin + E-Cadherin => MMP-9 + Vimentin

Enzyme or complex: 	 3,4-dihydroxy 2-butanone 4-phosphate synthase (3,4-dihydroxy 2-butanone 4-phosphate synthase, RIB3, UniProt Q99258)